MNXR194443: reaction in the MetaNetX namespace

Reaction: hexanoyl-CoA + hexan-1-ol = CoA + hexyl hexanoate
Mass and charge balanced.
Compounds:
- hexanoyl-CoA (MNXM1103616; chebi:62620), C27H42N7O17P3S, charge -4, SMILES CCCCCC(=O)SCCNC(=O)CCNC(=O)[C@H](O)C(C)(C)COP(=O)([O-])OP(=O)([O-])OC[C@H]1O[C@@H](N2C=NC3=C2N=CN=C3N)[C@H](O)[C@@H]1OP(=O)([O-])[O-]
- hexan-1-ol (MNXM18358; chebi:87393), C6H14O, charge 0, SMILES CCCCCCO
- CoA (MNXM727276; chebi:57287), C21H32N7O16P3S, charge -4, SMILES CC(C)(COP(=O)([O-])OP(=O)([O-])OC[C@H]1O[C@@H](N2C=NC3=C2N=CN=C3N)[C@H](O)[C@@H]1OP(=O)([O-])[O-])[C@@H](O)C(=O)NCCC(=O)NCCS
- hexyl hexanoate (MNXM99264; chebi:156492), C12H24O2, charge 0, SMILES CCCCCCOC(=O)CCCCC

The same reaction in each source database:
- Rhea 65484: hexan-1-ol + hexanoyl-CoA = hexyl hexanoate + CoA
